Ligand: Col28a1
Organism: Mus musculus
Protein name: Collagen alpha-1(XXVIII) chain

Receptors in cell-cell communication lists:
- Itga1+Itgb1: listed by LIANA mouse consensus
- Itga10+Itgb1: listed by LIANA mouse consensus
- Itga11+Itgb1: listed by LIANA mouse consensus
- Itga2+Itgb1: listed by LIANA mouse consensus